ModelSEED biochemistry: compounds

a [protein]-ultra-long-chain omega-hydroxyceramide-L-glutamine (cpd45352): formula C31H58N2O6R4, charge 1; SMILES *[NH2+][C@@H](CCC(=O)O*CCCCCCCCCCCCCCCCCCCCCCC(=O)N[C@@H](CO)[C@@H](*)O)C(*)=O; MetaCyc Protein-ULC-ceramide-Gln; reaction: H2O + Protein-L-glutamine + an epoxylated acylceramide <=> NH3 + a [protein]-ultra-long-chain omega-hydroxyceramide-L-glutamine + (9R,10S,11E,13R)-9(10)-epoxy-13-hydroxyoctadec-11-enoate (rxn57570)
a UDP-4(R)-amino-4-deoxy sugar (cpd45353): formula C14H19N3O13P2R3, charge -1; SMILES *C1C(*)[C@@H]([NH3+])C(*)O[C@@H]1OP(=O)([O-])OP(=O)([O-])OC[C@H]1O[C@@H](n2ccc(=O)[nH]c2=O)[C@H](O)[C@@H]1O; MetaCyc UDP-4R-amino-sugars
a UDP-4(S)-amino-4-deoxy sugar (cpd45354): formula C14H19N3O13P2R3, charge -1; SMILES *C1C(*)[C@H]([NH3+])C(*)O[C@@H]1OP(=O)([O-])OP(=O)([O-])OC[C@H]1O[C@@H](n2ccc(=O)[nH]c2=O)[C@H](O)[C@@H]1O; MetaCyc UDP-4S-amino-sugars
a [elongation-Factor-P]-N6-(beta-lysyl)-L-lysine (cpd45355): formula C12H27N4O2R2, charge 3; SMILES *[NH2+][C@@H](CCCCNC(=O)C[C@H]([NH3+])CCC[NH3+])C(*)=O; MetaCyc EF-P-beta-lysyl-L-lysine; reaction: ATP + BCCP-monomers + (R)-beta-lysine <=> PPi + AMP + H+ + a [elongation-Factor-P]-N6-(beta-lysyl)-L-lysine (rxn58222)
a modified protein L-cysteine (cpd45357): MetaCyc MOD-PROT-CYS
an O-linked mannose glycan (cpd45359): MetaCyc O-Linked-Mannose-Glycans
a [protein]-3-O-alpha-L-fucosy-(L-serine/L-threonine) (cpd45361): formula C9H15NO6R3, charge 1; SMILES *[NH2+][C@H](C(*)=O)C(*)O[C@@H]1O[C@@H](C)[C@@H](O)[C@@H](O)[C@@H]1O; synonyms L-fucosyl-[protein]; L-fucosyl-glycopeptide; a [protein]-alpha-L-Fuc-(Ser/Thr); an L-fucosyl-[protein]; glycoprotein L-fucose; MetaCyc Fucosyl-proteins; reaction: GDP-beta-L-fucose + Protein-L-serine-or-L-threonine <=> GDP + H+ + a [protein]-3-O-alpha-L-fucosy-(L-serine/L-threonine) (rxn60221)
a [protein]-L-histidine-flavin-N5-oxide (cpd45363): formula C33H38N12O17P2R2, charge 0; SMILES *[NH2+][C@@H](Cc1c[nH+]cn1Cc1cc2c(cc1C)n(C[C@H](O)[C@H](O)[C@H](O)COP(=O)([O-])OP(=O)([O-])OC[C@H]1O[C@@H](n3cnc4c(N)ncnc43)[C@H](O)[C@@H]1O)c1[n-]c(=O)[nH]c(=O)c1[n+]2=O)C(*)=O; MetaCyc Protein-His-FIN5O; reaction: O2 + H+ + a [protein]-L-histidine-FADH2 <=> H2O + a [protein]-L-histidine-flavin-N5-oxide (rxn60252)
an N-peptidyl-[lipoprotein]-(S-diacyl-sn-glyceryl)-L-cysteine (cpd45364): formula C12H15N3O7R5S, charge 1; SMILES *C(=O)OC[C@@H](CSC[C@H](NC(=O)[C@H](*)NC(=O)[C@H](*)[NH3+])C(*)=O)OC(*)=O; MetaCyc Peptidyl-Form-Lipoprotein-N-terminus
an N-acetyl-[lipoprotein]-(S-diacyl-sn-glyceryl)-L-cysteine (cpd45365): formula C10H12NO6R3S, charge 0; SMILES *C(=O)OC[C@@H](CSC[C@H](NC(C)=O)C(*)=O)OC(*)=O; MetaCyc N-Acetyl-Lipoprotein
a [methyl coenzyme-M reductase]-(5S)-C-methyl-L-arginine (cpd45366): formula C7H16N4OR2, charge 2; SMILES *[NH2+][C@@H](CC[C@H](C)[NH+]=C(N)N)C(*)=O; MetaCyc Methyl-Coenzyme-M-Reductase-C5m-Arg; reaction: 2 S-Adenosyl-L-methionine + Cytochrome-c-arginines + Donor-H2 <=> S-Adenosyl-homocysteine + L-Methionine + 2 H+ + 5'-Deoxyadenosine + Acceptor + a [methyl coenzyme-M reductase]-(5S)-C-methyl-L-arginine (rxn59194)
a [protein with EGF-like domain]-3-O-[alpha-D-xylosyl-(1->3)-alpha-D-xylosyl-(1->3)-beta-D-glucosyl]-L-serine (cpd45368): formula C19H32NO15R2, charge 1; SMILES *[NH2+][C@@H](CO[C@@H]1O[C@H](CO)[C@@H](O)[C@H](O[C@H]2OC[C@@H](O)[C@H](O[C@H]3OC[C@@H](O)[C@H](O)[C@H]3O)[C@H]2O)[C@H]1O)C(*)=O; MetaCyc Xyl-Xyl-Glc-EGF-like-domain
an ADP-ribose (cpd45370): MetaCyc ADP-RIBOSE-P-OR-NOP
a CMP-sugar (cpd45371): MetaCyc CMP-SUGARS
a pyrimidine 2'-deoxyribonucleoside 5'-tetraphosphate (cpd45372): formula C5H9O15P4R, charge -4; SMILES *[C@H]1C[C@H](O)[C@@H](COP(=O)([O-])OP(=O)([O-])OP(=O)([O-])OP(=O)([O-])O)O1; MetaCyc Pyrimidine-deoxyribonucleosides-5-PPPP
a purine 2'-deoxyribonucleotide (cpd45373): MetaCyc Purine-deoxyribonucleotides
a pyrimidine ribonucleoside 5'-tetraphosphate (cpd45374): formula C5H9O15P4R, charge -4; SMILES *[C@H]1C[C@H](O)[C@@H](COP(=O)([O-])OP(=O)([O-])OP(=O)([O-])OP(=O)([O-])O)O1; MetaCyc Pyrimidine-ribonucleosides-5-PPPP
a [protein]-L-ornithine (cpd45375): formula C5H12N2OR2, charge 2; SMILES *[NH2+][C@@H](CCC[NH3+])C(*)=O; synonyms protein-L-ornithine; MetaCyc Protein-L-Ornithines; reaction: H2O + Protein-L-Arginines <=> Urea + a [protein]-L-ornithine (rxn57275)
a [protein]-L-valine (cpd45376): formula C5H10NOR2, charge 1; SMILES *[NH2+][C@H](C(*)=O)C(C)C; MetaCyc Protein-L-valine
a modified uridine in RNA (cpd45377): MetaCyc Modified-Uridine-in-RNAs
a modified nucleoside in mRNA (cpd45378): MetaCyc Modified-Nucleosides-In-mRNA
a modified adenosine in RNA (cpd45379): MetaCyc Modified-Adenosine-RNAs
a modified nucleoside in rRNA (cpd45380): MetaCyc Modified-Nucleosides-In-rRNA
a modified cytidine in RNA (cpd45381): synonyms a modified cytidine within RNA; MetaCyc Modified-Cytidine-in-RNAs
a [protein]-L-phenylalanine (cpd45382): formula C9H10NOR2, charge 1; SMILES *[NH2+][C@@H](Cc1ccccc1)C(*)=O; synonyms a peptide phenylalanine; MetaCyc Protein-L-phenylalanine
a modified nucleoside in tRNA (cpd45383): MetaCyc Modified-Nucleosides-In-tRNA
a modified guanosine in RNA (cpd45384): MetaCyc Modified-Guanosine-in-RNAs
a [protein]-L-leucine (cpd45385): formula C6H12NOR2, charge 1; SMILES *[NH2+][C@@H](CC(C)C)C(*)=O; MetaCyc Protein-L-Leucine
a modified nucleoside in RNA (cpd45386): MetaCyc Modified-Nucleosides-In-RNA
a modified nucleoside in DNA (cpd45387): MetaCyc Modified-Nucleosides-In-DNA
a bottromycin (cpd45388): MetaCyc Bottromycins
an phallotoxin (cpd45390): MetaCyc Phallotoxins
a linear azol(in)e-containing RiPP (cpd45391): synonyms LAPs; MetaCyc LAPs
a cyanobactin (cpd45392): MetaCyc Cyanobactins
a thiopeptide (cpd45393): MetaCyc Thiopeptides
a lanthipeptide (cpd45394): synonyms a lantipeptide (incorrect); MetaCyc Lanthipeptides
an amatoxin (cpd45395): MetaCyc Amatoxins
a lasso peptide (cpd45397): MetaCyc Lasso-Peptides
a modified amino acid within a protein (cpd45398): MetaCyc Protein-Modified-Amino-Acids
a [protein]-D-amino acid (cpd45399): formula C2H3NOR3, charge 1; SMILES *[NH2+][C@H](*)C(*)=O; synonyms a D-amino acid within a protein; MetaCyc Protein-D-amino-Acids
a cyclic dipeptide (cpd45400): formula C4H4N2O2R2, charge 0; SMILES *C1NC(=O)C(*)NC1=O; MetaCyc Cycic-Dipeptides
a dipetide with an N-terminal L-alanine (cpd45401): formula C5H9N2O3R, charge 0; SMILES *[C@H](NC(=O)[C@H](C)[NH3+])C(=O)[O-]; synonyms a dipetide with L-alanine at the N-terminal; MetaCyc Dipeptides-With-L-Ala-At-N-Terminal
a dipeptide with a C-terminal glycine (cpd45402): formula C4H7N2O3R, charge 0; SMILES *C([NH3+])C(=O)NCC(=O)[O-]; MetaCyc Dipeptides-With-C-Terminal-glycine
a dipeptide of D-amino acids (cpd45403): formula C4H6N2O3R2, charge 0; SMILES *[C@@H]([NH3+])C(=O)N[C@H](*)C(=O)[O-]; MetaCyc Dipeptides-Of-D-Amino-Acids
a dipeptide of L-amino acids (cpd45404): formula C4H6N2O3R2, charge 0; SMILES *[C@@H]([NH3+])C(=O)N[C@H](*)C(=O)[O-]; MetaCyc Dipeptides-Of-L-Amino-Acids
pentan-2-ol (cpd45405): formula C5H12O, charge 0, mass 88.149; SMILES CCCC(C)O; InChIKey JYVLIDXNZAXMDK-UHFFFAOYSA-N; synonyms 2-pentanol; 2-pentyl alcohol; MetaCyc CPD-18991
a threitol (cpd45406): synonyms threo-tetritol; MetaCyc Threitols
an efrapeptin (cpd45407): MetaCyc Efrapeptins
a non-ribosomal peptide (cpd45408): MetaCyc Nonribosomal-Peptides
a cyclic peptide (cpd45409): MetaCyc Cyclic-Peptides
an angiotensin (cpd45410): MetaCyc Angiotensins
a pentapeptide (cpd45411): formula C10H12N5O6R5, charge 0; SMILES *C([NH3+])C(=O)NC(*)C(=O)NC(*)C(=O)NC(*)C(=O)NC(*)C(=O)[O-]; MetaCyc Pentapeptides
a glycosyl alditol (cpd45412): MetaCyc Glycosyl-Alditols
a peptide containing 2-oxo-beta-amino acid-Gly (cpd45413): formula C5H6N2O3R3, charge 1; SMILES *[NH+]=C(*)C(O)C(=O)NCC(*)=O; MetaCyc XXX; reaction: S-Adenosyl-L-methionine + 2 Donor-H2 + a peptide containing Xaa-Tyr-Gly motif <=> L-Methionine + Tyramine + 5'-Deoxyadenosine + 2 Acceptor + a peptide containing 2-oxo-beta-amino acid-Gly (rxn60604)
a peptide containing Xaa-Tyr-Gly motif (cpd45414): formula C13H15N3O4R3, charge 1; SMILES *[NH2+][C@@H](*)C(=O)N[C@@H](Cc1ccc(O)cc1)C(=O)NCC(*)=O; MetaCyc Peptide-With-YG; reaction: S-Adenosyl-L-methionine + 2 Donor-H2 + a peptide containing Xaa-Tyr-Gly motif <=> L-Methionine + Tyramine + 5'-Deoxyadenosine + 2 Acceptor + a peptide containing 2-oxo-beta-amino acid-Gly (rxn60604)
a modified uridine (cpd45416): MetaCyc Modified-Uridines
a [protein]-X-Ser (cpd45417): formula C5H8N2O3R3, charge 1; SMILES *[NH2+]C(*)C(=O)N[C@@H](CO)C(*)=O; MetaCyc Protein-X-Ser-Protein; reaction: a [protein]-X-Ser <=> a [protein]-oxyoxazolidine intermediate (rxn60113)
a peptide containing lysine or arginine (cpd45418): formula C9H13N3O3R5, charge 1; SMILES *CCC[C@H](NC(=O)[C@H](*)[NH2+]*)C(=O)N[C@@H](*)C(*)=O; MetaCyc Peptide-containing-Lysine-or-Arginines; reaction: H2O + a peptide containing lysine or arginine <=> N-Terminal amino acid + a peptide with lysine or arginine at the C-terminal (rxn58076)
a modified nucleoside in nucleic acid (cpd45419): MetaCyc Modified-Nucleosides-in-Nucleic-Acid
a peptide with lysine or arginine at the C-terminal (cpd45421): formula C7H11N2O3R3, charge 0; SMILES *CCC[C@H](NC(=O)[C@H](*)[NH2+]*)C(=O)[O-]; MetaCyc Peptide-with-C-terminal-Lysine-or-Arginine; reaction: H2O + a peptide containing lysine or arginine <=> N-Terminal amino acid + a peptide with lysine or arginine at the C-terminal (rxn58076)
a modified peptide (cpd45422): MetaCyc Modified-Peptides
an iridoid monoterpenoid (cpd45423): MetaCyc Iridoid-Monoterpenoids
3-carene (cpd45424): formula C10H16, charge 0, mass 136.236; SMILES CC1=CCC2C(C1)C2(C)C; InChIKey BQOFWKZOCNGFEC-UHFFFAOYSA-N; synonyms car-3-ene; MetaCyc CPD-14024
a carvone (cpd45425): formula C10H14O, charge 0, mass 150.22; SMILES C=C(C)C1C=CC(C)C(=O)C1; InChIKey YAHNGTQFNICUIJ-UHFFFAOYSA-N; synonyms 2-methyl-5-(prop-1-en-2-yl)cyclohex-2-en-1-one; MetaCyc Carvones
an N1-methylguanine in DNA (cpd45426): formula C11H13N5O10P2R2, charge -2; SMILES *OP(=O)([O-])OC[C@H]1O[C@@H](n2cnc3c(=O)n(C)c(N)nc32)C[C@@H]1OP(=O)([O-])O*; MetaCyc an-iNisup1sup-methylguanine-in-DNA
a 2,3-butanediol (cpd45427): formula C4H10O2, charge 0, mass 90.122; SMILES CC(O)C(C)O; InChIKey OWBTYPJTUOEWEK-UHFFFAOYSA-N; synonyms a 2,3-butylene glycol; a butane-2,3-diol; MetaCyc 2-3-Butanediols
an N3-methylthymine in DNA (cpd45428): formula C11H14N2O11P2R2, charge -2; SMILES *OP(=O)([O-])OC[C@H]1O[C@@H](n2cc(C)c(=O)n(C)c2=O)C[C@@H]1OP(=O)([O-])O*; MetaCyc an-iNisup3sup-methylthymine-in-DNA
a pyranuronate (cpd45429): formula C6H9O7, charge -1, mass 193.133; SMILES O=C([O-])C1OC(O)C(O)C(O)C1O; InChIKey AEMOLEFTQBMNLQ-UHFFFAOYSA-M; synonyms a pyranuronic acid; MetaCyc Pyranuronates
a deoxyinosine-[DNA]-3'-hydroxyl (cpd45430): formula C20H25N4O17P3R3, charge -3; SMILES *OP(=O)([O-])OC[C@H]1O[C@@H](*)C[C@@H]1OP(=O)([O-])OC[C@H]1O[C@@H](n2cnc3c(=O)[nH]cnc32)C[C@@H]1OP(=O)([O-])OC[C@H]1O[C@@H](*)C[C@@H]1O; MetaCyc CPD-23251; reaction: H2O + a deoxyinosine in DNA <=> H+ + 5-Phospho-terminated-DNAs + a deoxyinosine-[DNA]-3'-hydroxyl (rxn57121)
a 5,6-unsaturated pyranuronate (cpd45431): formula C6H7O6, charge -1, mass 175.118; SMILES O=C([O-])C1=CC(O)C(O)C(O)O1; InChIKey IAKKJSVSFCTLRY-UHFFFAOYSA-M; MetaCyc Unsaturated-Pyranuronate
a deoxyinosine in DNA (cpd45432): formula C25H31N4O25P5R5, charge -5; SMILES *OP(=O)([O-])OC[C@H]1O[C@@H](*)C[C@@H]1OP(=O)([O-])OC[C@H]1O[C@@H](n2cnc3c(=O)[nH]cnc32)C[C@@H]1OP(=O)([O-])OC[C@H]1O[C@@H](*)C[C@@H]1OP(=O)([O-])OC[C@H]1O[C@@H](*)C[C@@H]1OP(=O)([O-])O*; synonyms hypoxanthine in DNA; MetaCyc CPD-23250; reaction: H2O + a deoxyinosine in DNA <=> H+ + 5-Phospho-terminated-DNAs + a deoxyinosine-[DNA]-3'-hydroxyl (rxn57121)
a hexuronate (cpd45433): formula C6H9O7, charge -1, mass 193.133; SMILES O=C([O-])C(=O)C(O)C(O)C(O)CO; InChIKey VBUYCZFBVCCYFD-UHFFFAOYSA-M; synonyms a hexuronic acid; MetaCyc Hexuronates
a ketoaldonate (cpd45434): synonyms a ketoaldonic acid; MetaCyc Ketoaldonates